# st6galnac2, ST6 (alpha-N-acetyl-neuraminyl-2,3-beta-galactosyl-1,3)-N-acetylgalactosaminide alpha-2,6-sialyltransferase 2 (Danio rerio)

Lipid-related gene in the LIPID MAPS Proteome Database (LMP012286). Gene ID 100001225. UniProt D2U4U1.

Synonyms: SIAT7B-r2; st6galnac2-r2
GO function: sialyltransferase activity (IEA)
GO process: protein glycosylation (IEA)
GO component: integral component of Golgi membrane (IEA)
Domains: Glycosyl transferase, family 29; Sialyltransferase